Reaction: 3,8-dideoxy-8-oxo-alpha-D-manno-octulosonate + H2O2 = 3-deoxy-alpha-D-manno-oct-2-ulosonate + O2
Mass and charge balanced.
Compounds:
- 3,8-dideoxy-8-oxo-alpha-D-manno-octulosonate (MNXM146078; chebi:87090), C8H11O8, charge -1, SMILES O=C[C@@H](O)[C@H]1O[C@@](O)(C(=O)[O-])C[C@@H](O)[C@H]1O
- H2O2 (MNXM732620; chebi:16240), H2O2, charge 0, SMILES [H]OO[H]
- 3-deoxy-alpha-D-manno-oct-2-ulosonate (MNXM734870; chebi:85986), C8H13O8, charge -1, SMILES O=C([O-])[C@@]1(O)C[C@@H](O)[C@@H](O)[C@@H]([C@H](O)CO)O1
- O2 (MNXM735438; chebi:15379), O2, charge 0, SMILES O=O

The same reaction in each source database:
- MetaCyc: 3-deoxy-alpha-D-manno-2-octulosonate + dioxygen => 3,8-dideoxy-8-oxo-alpha-D-manno-octulosonate + hydrogen peroxide
- Rhea: 3-deoxy-alpha-D-manno-oct-2-ulosonate + O2 = 3,8-dideoxy-8-oxo-alpha-D-manno-octulosonate + H2O2

Names: 3-deoxy-alpha-D-manno-octulosonate 8-oxidase
EC numbers: 1.1.3.48 (3-deoxy-alpha-D-manno-octulosonate 8-oxidase)
Source identifiers: MetaCyc RXN-16746, Rhea 46888
MetaNetX MNXR120347
